thyroid adenoma-associated protein
KEGG ortholog K24169
Symbol: THADA, ARMC13

Functional classification
  KEGG Orthology (KO) > Brite Hierarchies > Protein families: signaling and cellular processes > Domain-containing proteins not elsewhere classified
  Domain-containing proteins not elsewhere classified > Other domain-containing proteins > Armadillo repeat domain-containing proteins

Genes in model organisms
  Homo sapiens (human): THADA
  Mus musculus (house mouse): Thada
  Drosophila melanogaster (fruit fly): THADA
  Arabidopsis thaliana (thale cress): AT3G55160
  Rattus norvegicus (rat): Thada
  Danio rerio (zebrafish): si:ch211-225b11.4
  Oryza sativa japonica (Japanese rice): 4344765

References
  Rippe V et al. Identification of a gene rearranged by 2p21 aberrations in thyroid adenomas. Oncogene 22:6111-4 (2003) doi:10.1038/sj.onc.1206867
